Relations of Homo sapiens TBC1D21 in Comparative Toxicogenomics Database, through Pathway Commons

TBC1D21 is affected by CH-223191 [PMID 29704546]; Resveratrol [PMID 23557933]; benzo[a]pyrene [PMID 27901495]; silicon dioxide [PMID 23806026].